An Age-Dependent Physiologically Based Pharmokinetic Model of Methadone Distribution and Metabolism (CellML model)

This CellML version of the model has been checked in COR and PCEnv. It will recreate published results, although it only models a single organ (the liver) as well as the veins and arteries, and is based on a 5 year old boy. The model cannot replicate the population analysis described in the paper, which needs stochastic tools that are unavailable to CellML at present.
Abstract: Limited pharmacokinetic (PK) and pharmacodynamic (PD) data are available to use in methadone dosing recommendations in pediatric patients for either opioid abstinence or analgesia. Considering the extreme inter-individual variability of absorption and metabolism of methadone, population-based PK would be useful to provide insight into the relationship between dose, blood concentrations, and clinical effects of methadone. To address this need, an age-dependent physiologically based pharmacokinetic (PBPK) model has been constructed to systematically study methadone metabolism and PK. The model will facilitate the design of cost-effective studies that will evaluate methadone PK and PD relationships, and may be useful to guide methadone dosing in children. The PBPK model, which includes whole-body multi-organ distribution, plasma protein binding, metabolism, and clearance, is parameterized based on a database of pediatric PK parameters and data collected from clinical experiments. The model is further tailored and verified based on PK data from individual adults, then scaled appropriately to apply to children aged 0-24 months. Based on measured variability in CYP3A enzyme expression levels and plasma orosomucoid (ORM2) concentrations, a Monte-Carlo-based simulation of methadone kinetics in a pediatric population was performed. The simulation predicts extreme variability in plasma concentrations and clearance kinetics for methadone in the pediatric population, based on standard dosing protocols. In addition, it is shown that when doses are designed for individuals based on prior protein expression information, inter-individual variability in methadone kinetics may be greatly reduced.
The complete original paper reference is cited below:
Population-based analysis of methadone distribution and metabolism using an age-dependent physiologically based pharmacokinetic model, Feng Yang, Xianping Tong, D. Gail. McCarver, Ronald N. Hines and Daniel A. Beard, 2006, Journal of Pharmacokinetics and Pharmacodynamics , volume 33, issue 4. PubMed ID: 16758333

Component Ca
  d(Ca)/dtime = Qc * (Cv - Ca) / (Va + Vv)
Component B
  B = F * n2 * K2 * Cp / (1 + K2 * F)
Component R
  R = ISF * Vmax * fu * C / (Km + fu * C)
  fu = F / (F + B)
  ISF = -8.3212 + 2.0401 * age + 4.1962 * log10(age * 365)
Component C
  d(C)/dtime = (Q * (Ca - C / P) - R * 1) / V
Component Cv
  Cv = Q * C / P / Qc